Regulated entity: FHOD3
Type: protein
Organism: Homo sapiens
Identifier: Q2V2M9
Protein name: FH1/FH2 domain-containing protein 3

Curated causal relations that act on it:
ROCK1 (Rho-associated protein kinase 1) up-regulates the activity of FHOD3 by phosphorylation.
  Evidence (PMID 23052206; Homo sapiens): In addition we were able to throw light on the mechanism of activation of FHOD3 by ROCK1 and could demonstrate the effects of constitutively active FHOD3 on actin filament synthesis in cardiomyocytes. ROCK1 can directly phosphorylate FHOD3 and FHOD3 seems to be the downstream mediator of the exaggerated actin filament formation phenotype that is induced in cardiomyocytes upon the overexpression of constitutively active ROCK1.

CSNK2A1 (Casein kinase II subunit alpha) down-regulates FHOD3 by phosphorylation.
  Evidence (PMID 21149568; Homo sapiens, muscle): We have identified a novel striated muscle-specific splice variant of the formin fhod3 that introduces a casein kinase 2 (ck2) phosphorylation site. The specific targeting of muscle fhod3 to the myofibrils in cardiomyocytes is abolished in phosphomutants or by the inhibition of ck2. Phosphorylation of muscle fhod3 also prevents its interaction with p62/sequestosome 1 and its recruitment to autophagosomes.